Haiman2020 - Full Kinase Regulatory Model of Erythrocyte Glycolysis (BioModels MODEL2012150001): PYK rt transition
Organism: an unnamed organism
1 reaction.

1. pyk_R0-pyk_T0 transition (PYK_L)
   PYK (pyk_R0_c) <=> PYK (pyk_T0_c)  (cytosol)